Text mining of the figure suggests these Homo sapiens genes: LPO, CAT, NOX1

Caption: Catalase inactivation by low concentrations of photofrin-derived singlet oxygen requires an additional amplification step that is mediated by the FAS receptor and caspase-8A. (A) Low concentrations of singlet oxygen generated by low concentrations of illuminated photofrin (#1) inactivate few catalase molecules on the surface of tumor cells (#2). This allows a local stabilization of H2O2 (#3) and peroxynitrite (#4). (B) Locally stabilized H2O2 and peroxynitrite form singlet oxygen (#1) that activates the FAS receptor in a ligand-independent mode (#2). As a consequence, NOX1 activity is enhanced (#3) and NOS is induced (#4). (C) As a consequence of FAS receptor activation by singlet oxygen (#1), activation of NOX (#2) and induction of NOS (#3), more H2O2 (#4) and more peroxynitrite (#5) is generated. This allows for the formation of more singlet oxygen (#6) and inactivation of additional catalase molecules (#7). (D) As a consequence of primary (#1) and secondary inactivation of catalase (#2), H2O2 generated through dismutation of superoxide anions derived from NOX1 (#3) is no longer decomposed (#4) by catalase and drives peroxidase (POD)-catalyzed HOCl synthesis (#5). HOCl reacts with superoxide anions (#6), thereby generating hydroxyl radicals that cause lipid peroxidation (#7) and subsequent apoptosis induction through the mitochondrial pathway of apoptosis. NO synthase (NOS) generates NO (#8) that is not oxidated by inactived catalase (#9) and forms peroxynitrite after its reaction with superoxide anions (#10). As peroxynitrite is not decomposed, protonation of peroxynitrite results in the formation peroxynitrous acid (#11) that generates NO2 and hydroxyl radicals that cause lipid peroxidation (LPO) and apoptosis induction (#12).
Paper: Singlet oxygen treatment of tumor cells triggers extracellular singlet oxygen generation, catalase inactivation and reactivation of intercellular apoptosis-inducing signaling. Michaela Riethmüller, et al. Redox Biol. 2015 Dec;6:157-168. PMC4532730, F9
Pathway figure: Catalase inactivation by low concentrations of photofrin-derived singlet oxygen requires an additional amplification step that is mediated by the FAS receptor and caspase-8A
